MNXR194469: reaction in the MetaNetX namespace

Reaction: reduced [NADPH--hemoprotein reductase] (MNXM1090405) + 4-hydroxycasbene (MNXM1119548) + O2 (MNXM735438) = oxidized [NADPH--hemoprotein reductase] (MNXM1090406) + 4,8-dihydroxycasbene (MNXM1120401) + H2O (WATER)
Not balanced or not checked.
Compounds:
- reduced [NADPH--hemoprotein reductase] (MNXM1090405; rheaG:11964)
- 4-hydroxycasbene (MNXM1119548; chebi:156578), C20H32O, charge 0, SMILES C/C1=C\CC(O)/C(C)=C/[C@@H]2[C@H](CC/C(C)=C/CC1)C2(C)C
- O2 (MNXM735438; chebi:15379), O2, charge 0, SMILES O=O
- oxidized [NADPH--hemoprotein reductase] (MNXM1090406; rheaG:11965)
- 4,8-dihydroxycasbene (MNXM1120401; chebi:157601), C20H32O2, charge 0, SMILES C/C1=C\CC(O)/C(C)=C/CC(O)/C(C)=C/[C@@H]2[C@H](CC1)C2(C)C
- H2O (WATER; mnx:WATER), H2O, charge 0, SMILES [H]O[H]

The same reaction in each source database:
- Rhea 65596: 4-hydroxycasbene + reduced [NADPH--hemoprotein reductase] + O2 = 4,8-dihydroxycasbene + oxidized [NADPH--hemoprotein reductase] + H2O + H(+)
